Scopoline
KEGG compound C10866

Properties
- Formula: C8H13NO2
- Exact mass: 155.0946
- Mol weight: 155.19

Classification
- Phytochemical compounds > Alkaloids > Alkaloids derived from ornithine > Tropane alkaloids

Cross-references
- CAS: 487-27-4
- PubChem: 13049
- ChEBI: 9059
- KNApSAcK: C00002302
- NIKKAJI: J252.999H
